protein Daple
KEGG ortholog K25811
Symbol: CCDC88C

Pathways:
Wnt signaling pathway (map04310)

Diseases:
Spinocerebellar ataxia (SCA) (H00063)
Congenital hydrocephalus (H01677)

Genes in model organisms:
Homo sapiens (human): CCDC88C
Mus musculus (house mouse): Ccdc88c
Rattus norvegicus (rat): Ccdc88c
Danio rerio (zebrafish): ccdc88c

Cross-references:
GO: 0001965

References:
Oshita A et al. Identification and characterization of a novel Dvl-binding protein that suppresses Wnt signalling pathway. Genes Cells 8:1005-17 (2003) doi:10.1111/j.1365-2443.2003.00692.x
